Trehalose degradation in Geobacillus stearothermophilus (Bacillus stearothermophilus)

Class: Glycan degradation

Member: Alpha,alpha-trehalose phosphorylase, gene treP, UniProt Q8GRC3, EC 2.4.1.64
  alpha,alpha-trehalose + phosphate = beta-D-glucose 1-phosphate + D-glucose [RHEA:23512] PMID:12400680
